Myod1: innate immunity interactions
Curated in InnateDB. Organism: Mus musculus.

- AKT2 interacts with Myod1 (transcriptional regulation). electrophoretic mobility supershift assay, PMID 11948187
- Elavl1 interacts with Myod1 (physical association; Myod1 rna). coimmunoprecipitation, skeletal muscle myoblast, myoblast cell line, PMID 17237228
- Myod1 interacts with Rbm24 (physical association; Rbm24 dna). chromatin immunoprecipitation assay, embryo, PMID 25217815
- Myod1 interacts with Tial1 (physical association; Myod1 rna). coimmunoprecipitation, skeletal muscle myoblast, myoblast cell line, PMID 17237228